Reaction: UDP-N-acetyl-D-glucosamine + Man-alpha1-6(Man-alpha1-3)Man-alpha1-6(Man-alpha1-3)Man-beta-1-4GlcNAc-beta1-4GlcNAc-peptide <-> UDP + GlcNAc-beta(1-2)Man5GlcNAc2-glycopeptide (SABIO-RK)

Arabidopsis thaliana: alpha-1,3-mannosyl-glycoprotein 2-beta-N-acetylglucosaminyltransferase (EC 2.4.1.101).
  - UDP-N-acetyl-D-glucosamine + Man-alpha1-6(Man-alpha1-3)Man-alpha1-6(Man-alpha1-3)Man-beta-1-4GlcNAc-beta1-4GlcNAc-peptide => UDP + GlcNAc-beta(1-2)Man5GlcNAc2-glycopeptide; rate law Michaelis-Menten; recombinant; pH 6.3, 37 °C; specific enz. activity 5.7e-05 katal g^-1, concentration(Man-alpha1-6(Man-alpha1-3)Man-alpha1-6(Man-alpha1-3)Man-beta-1-4GlcNAc-beta1-4GlcNAc-peptide) 0 to 0.00025 M, concentration(UDP-N-acetyl-D-glucosamine) 0.0001 M, Km(Man-alpha1-6(Man-alpha1-3)Man-alpha1-6(Man-alpha1-3)Man-beta-1-4GlcNAc-beta1-4GlcNAc-peptide) 0.00014 ± 2.3e-05 M
  - UDP-N-acetyl-D-glucosamine + Man-alpha1-6(Man-alpha1-3)Man-alpha1-6(Man-alpha1-3)Man-beta-1-4GlcNAc-beta1-4GlcNAc-peptide => GlcNAc-beta(1-2)Man5GlcNAc2-glycopeptide + UDP; rate law Michaelis-Menten; recombinant; pH 6.3, 37 °C; concentration(UDP-N-acetyl-D-glucosamine) 0 to 0.0001 M, concentration(Man-alpha1-6(Man-alpha1-3)Man-alpha1-6(Man-alpha1-3)Man-beta-1-4GlcNAc-beta1-4GlcNAc-peptide) 0.00025 M, Km(UDP-N-acetyl-D-glucosamine) 5e-05 ± 1e-05 M
Oryctolagus cuniculus: alpha-1,3-mannosyl-glycoprotein 2-beta-N-acetylglucosaminyltransferase (EC 2.4.1.101).
  - UDP-N-acetyl-D-glucosamine + Man-alpha1-6(Man-alpha1-3)Man-alpha1-6(Man-alpha1-3)Man-beta-1-4GlcNAc-beta1-4GlcNAc-peptide => UDP + GlcNAc-beta(1-2)Man5GlcNAc2-glycopeptide; rate law Michaelis-Menten; recombinant; pH 6.3, 37 °C; concentration(UDP-N-acetyl-D-glucosamine) 0 to 0.0001 M, Km(UDP-N-acetyl-D-glucosamine) 8e-05 ± 2.2e-05 M, concentration(Man-alpha1-6(Man-alpha1-3)Man-alpha1-6(Man-alpha1-3)Man-beta-1-4GlcNAc-beta1-4GlcNAc-peptide) 0.00025 M
Oryctolagus cuniculus: alpha-1,3-mannosyl-glycoprotein 2-beta-N-acetylglucosaminyltransferase (EC 2.4.1.101), MGAT1 (P27115). Source: Molecular basis of N-acetylglucosaminyltransferase I deficiency in Arabidopsis thaliana plants lacking complex N-glycans (PMID 15537386).
  - Man-alpha1-6(Man-alpha1-3)Man-alpha1-6(Man-alpha1-3)Man-beta-1-4GlcNAc-beta1-4GlcNAc-peptide + UDP-N-acetyl-D-glucosamine => GlcNAc-beta(1-2)Man5GlcNAc2-glycopeptide + UDP; rate law Michaelis-Menten; recombinant; pH 6.3, 37 °C; specific enz. activity 9.5e-05 katal g^-1, concentration(Man-alpha1-6(Man-alpha1-3)Man-alpha1-6(Man-alpha1-3)Man-beta-1-4GlcNAc-beta1-4GlcNAc-peptide) 0 to 0.00025 M, Km(Man-alpha1-6(Man-alpha1-3)Man-alpha1-6(Man-alpha1-3)Man-beta-1-4GlcNAc-beta1-4GlcNAc-peptide) 0.00019 ± 1.7e-05 M, concentration(UDP-N-acetyl-D-glucosamine) 0.0001 M
  - Man-alpha1-6(Man-alpha1-3)Man-alpha1-6(Man-alpha1-3)Man-beta-1-4GlcNAc-beta1-4GlcNAc-peptide + UDP-N-acetyl-D-glucosamine => GlcNAc-beta(1-2)Man5GlcNAc2-glycopeptide + UDP